Organism: Streptomyces coelicolor A3(2)
Source: Abasy Atlas
Method: natural decomposition of the regulatory network into locally independent modules

Genes:
- rbpA: hypothetical protein
- rrnD

Regulatory module: Module M7: positive regulation of transcription, DNA-templated
Enriched processes: positive regulation of transcription, DNA-templated (GO:0045893, q = 2.2e-02)
